Reaction: HPr-Ser46-phosphate + phosphate = diphosphate + HPr
Not balanced or not checked.
Compounds:
- HPr-Ser46-phosphate (MNXM11833; seedM:cpd16180)
- phosphate (MNXM9; chebi:43474), HO4P, charge -2, SMILES [H]OP(=O)([O-])[O-]
- diphosphate (MNXM11; chebi:33019), HO7P2, charge -3, SMILES [H]OP(=O)([O-])OP(=O)([O-])[O-]
- HPr (MNXM3033; seedM:cpd16155)

The same reaction in each source database:
- ModelSEED: Phosphate + HPr-Ser46-phosphate = PPi + HPr

Names: rbs_339

Source identifiers: ModelSEED rxn11109
MetaNetX MNXR136486
